EC 2.6.1.22: (S)-3-amino-2-methylpropionate transaminase

Reaction catalysed:
- (S)-3-amino-2-methylpropanoate + 2-oxoglutarate = 2-methyl-3-oxopropanoate + L-glutamate
Other names: (S)-3-amino-2-methylpropionate aminotransferase; beta-aminobutyric transaminase; beta-aminoisobutyrate-alpha-ketoglutarate transaminase; L-3-aminoisobutyrate aminotransferase; L-3-aminoisobutyrate transaminase; L-3-aminoisobutyric aminotransferase; L-AIBAT
Comments:
- Also acts on beta-alanine and other omega-amino acids having carbon chains between 2 and 5.
- The two enantiomers of the 2-methyl-3-oxopropanoate formed by the enzyme interconvert by enolization, so that this enzyme, together with EC 2.6.1.40, provide a route for interconversion of the enantiomers of 3-amino-2-methylpropanoate.
Class: Transferases (EC 2.-.-.-) > Transferring nitrogenous groups (EC 2.6.-.-) > Transaminases (EC 2.6.1.-)
Rhea reactions: (S)-3-amino-2-methylpropanoate + 2-oxoglutarate = 2-methyl-3-oxopropanoate + L-glutamate (RHEA:13993)
Cofactors recorded on its proteins: pyridoxal 5'-phosphate (11), [2Fe-2S] cluster (5)
Pathways recorded on its proteins:
- Amino-acid degradation; 4-aminobutanoate degradation (5)

Swiss-Prot proteins (11 in 11 organisms):
- Bacillus subtilis (strain 168): gabT (P94427)
- Bos taurus (Bovine): ABAT (Q9BGI0)
- Caenorhabditis elegans: gta-1 (Q21217)
- Homo sapiens (Human): ABAT (P80404)
- Mus musculus (Mouse): Abat (P61922)
- Mycobacterium bovis (strain ATCC BAA-935 / AF2122/97): gabT (P63505)
- Mycobacterium leprae (strain TN): gabT (P40829)
- Mycobacterium tuberculosis (strain ATCC 25618 / H37Rv): gabT (P9WQ79)
- Mycobacterium tuberculosis (strain CDC 1551 / Oshkosh): gabT (P9WQ78)
- Rattus norvegicus (Rat): Abat (P50554)
- Sus scrofa (Pig): ABAT (P80147)
